Ortholog: peptidoglycan recognition protein SB
KEGG ortholog K24096
Symbol: PGRP-SB
EC: 3.5.1.28

Pathways
* Toll and Imd signaling pathway (map04624)

Functional classification
* Enzymes > 3. Hydrolases > 3.5  Acting on carbon-nitrogen bonds, other than peptide bonds > 3.5.1  In linear amides > 3.5.1.28  N-acetylmuramoyl-L-alanine amidase

Genes in model organisms
* Drosophila melanogaster (fruit fly): PGRP-SB1, PGRP-SB2

Cross-references
* GO: 0008745 0042834

References
* Mellroth P and Steiner H. PGRP-SB1: an N-acetylmuramoyl L-alanine amidase with antibacterial activity. Biochem Biophys Res Commun 350:994-9 (2006) doi:10.1016/j.bbrc.2006.09.139
* Musselman LP et al. A Complex Relationship between Immunity and Metabolism in Drosophila Diet-Induced Insulin Resistance. Mol Cell Biol 38:e00259-17 (2018) doi:10.1128/MCB.00259-17
